Diclofenac (part 2 of 3)
Homo sapiens, Comparative Toxicogenomics Database, MeSH D004008

- 1,2-bis(2-aminophenoxy)ethane N,N,N',N'-tetraacetic acid acetoxymethyl ester inhibits the reaction [Diclofenac results in increased phosphorylation of EIF2AK3 protein] (PMID 26609140)
- 2-aminoethoxydiphenyl borate inhibits the reaction [Diclofenac results in increased phosphorylation of EIF2AK3 protein] (PMID 26609140)
- Calcium promotes the reaction [Diclofenac results in increased phosphorylation of EIF2AK3 protein] (PMID 26609140)
- [TNF protein co-treated with Diclofenac] results in increased phosphorylation of EIF2S1 protein (PMID 27313093)
- GSTP1 protein affects the metabolism of Diclofenac metabolite (PMID 24185126)
- GSTP1 protein polymorphism affects the metabolism of Diclofenac metabolite (PMID 24185126)
- 1-aminobenzotriazole inhibits the reaction [[Diclofenac co-treated with Buthionine Sulfoximine] results in increased expression of HMOX1 mRNA] (PMID 18227147)
- Buthionine Sulfoximine promotes the reaction [Diclofenac results in increased expression of HMOX1 mRNA] (PMID 18227147)
- [Diclofenac co-treated with NAD] binds to HPGD protein (PMID 25526675)
- 1,2-bis(2-aminophenoxy)ethane N,N,N',N'-tetraacetic acid acetoxymethyl ester inhibits the reaction [[Diclofenac co-treated with IFNG protein] results in increased phosphorylation of STAT1 protein] (PMID 26609140)
- 2-aminoethoxydiphenyl borate inhibits the reaction [[Diclofenac co-treated with IFNG protein] results in increased phosphorylation of STAT1 protein] (PMID 26609140)
- Calcium promotes the reaction [[Diclofenac co-treated with IFNG protein] results in increased phosphorylation of STAT1 protein] (PMID 26609140)
- [Diclofenac co-treated with IFNG protein] results in increased phosphorylation of STAT1 protein (PMID 26609140)
- pyrazolanthrone inhibits the reaction [[Diclofenac co-treated with IFNG protein] results in increased phosphorylation of STAT1 protein] (PMID 26609140)
- [TNF protein co-treated with IFNG protein] promotes the reaction [Diclofenac affects the abundance of Calcium] (PMID 26609140)
- IL10 gene polymorphism results in increased susceptibility to Diclofenac (PMID 15122773)
- [IL6 protein co-treated with IL1A protein co-treated with TNF protein co-treated with lipopolysaccharide, Escherichia coli O111 B4] results in increased susceptibility to Diclofenac (PMID 19362101)
- Diclofenac inhibits the reaction [IL1B protein results in increased activity of PTGS2 protein] (PMID 15705740)
- Lipopolysaccharides inhibits the reaction [Diclofenac results in increased secretion of IL1RN protein] (PMID 9491209)
- Diclofenac affects the reaction [[Ionomycin co-treated with Tetradecanoylphorbol Acetate] results in increased secretion of IL2 protein] (PMID 29777833)
- IL4 gene polymorphism results in increased susceptibility to Diclofenac (PMID 15122773)
- Diclofenac inhibits the reaction [nickel sulfate results in increased secretion of IL5 protein] (PMID 15663561)
- Diclofenac affects the reaction [[Ionomycin co-treated with Tetradecanoylphorbol Acetate] results in increased secretion of IL6 protein] (PMID 29777833)
- Diclofenac inhibits the reaction [Mustard Gas results in increased secretion of IL6 protein] (PMID 31048000)
- lipopolysaccharide, Escherichia coli O111 B4 inhibits the reaction [Diclofenac results in increased expression of IL6 protein] (PMID 23506792)
- Diclofenac inhibits the reaction [TNF protein results in increased expression of ITGB3 protein] (PMID 19691487)
- 1,2-bis(2-aminophenoxy)ethane N,N,N',N'-tetraacetic acid acetoxymethyl ester inhibits the reaction [Diclofenac results in increased phosphorylation of MAPK1 protein] (PMID 26609140)
- 2-aminoethoxydiphenyl borate inhibits the reaction [Diclofenac results in increased phosphorylation of MAPK1 protein] (PMID 26609140)
- Calcium promotes the reaction [Diclofenac results in increased phosphorylation of MAPK1 protein] (PMID 26609140)
- pyrazolanthrone inhibits the reaction [Diclofenac results in increased phosphorylation of MAPK1 protein] (PMID 26609140)
- 1,2-bis(2-aminophenoxy)ethane N,N,N',N'-tetraacetic acid acetoxymethyl ester inhibits the reaction [Diclofenac results in increased phosphorylation of MAPK3 protein] (PMID 26609140)
- 2-aminoethoxydiphenyl borate inhibits the reaction [Diclofenac results in increased phosphorylation of MAPK3 protein] (PMID 26609140)
- Calcium promotes the reaction [Diclofenac results in increased phosphorylation of MAPK3 protein] (PMID 26609140)
- pyrazolanthrone inhibits the reaction [Diclofenac results in increased phosphorylation of MAPK3 protein] (PMID 26609140)
- [Hydrogen Peroxide results in increased activity of MPO protein] which results in increased oxidation of and results in increased susceptibility to Diclofenac (PMID 28754375)
- NFE2L2 protein affects the reaction [Diclofenac results in increased expression of SRXN1 mRNA] (PMID 24752500)
- Diclofenac inhibits the reaction [TNF protein results in increased activity of NFKB1 protein] (PMID 15489888)
- Diclofenac inhibits the reaction [TNF protein results in increased activity of [NFKB1 protein binds to RELA protein]] (PMID 15489888)
- Diclofenac inhibits the reaction [TNF protein results in increased degradation of NFKBIA protein] (PMID 15489888)
- Diclofenac inhibits the reaction [NQO1 protein results in increased reduction of 2,6-Dichloroindophenol] (PMID 29281794)
- Diclofenac binds to and affects the activity of NR3C1 protein (PMID 29777833)
- [pyrrolidine analog binds to Palladium binds to Diclofenac] which results in decreased activity of PON1 protein (PMID 29512227)
- [pyrrolidine analog binds to Platinum binds to Diclofenac] which results in decreased activity of PON1 protein (PMID 29512227)
- Diclofenac inhibits the reaction [Rosiglitazone results in increased activity of PPARG protein] (PMID 30138673)
- [thymoquinone co-treated with Diclofenac] results in decreased expression of PTGS1 protein (PMID 32220568)
- Diclofenac inhibits the reaction [TNF protein results in increased expression of PTGS2 protein] (PMID 15489888)
- Diclofenac inhibits the reaction [TNF protein results in increased activity of RELA protein] (PMID 15489888)
- Diclofenac inhibits the reaction [SLC22A11 protein affects the transport of estrone sulfate] (PMID 10660625)
- Diclofenac inhibits the reaction [SLC22A11 protein results in increased uptake of Thyroxine] (PMID 38761188)
- Diclofenac inhibits the reaction [SLC22A7 protein results in increased transport of Tetracycline] (PMID 15901346)
- Diclofenac inhibits the reaction [SLC22A8 protein affects the transport of estrone sulfate] (PMID 11306713)
- Diclofenac inhibits the reaction [SLC23A2 protein results in increased uptake of Ascorbic Acid] (PMID 17092984)
- Diclofenac inhibits the reaction [SLCO2A1 protein results in increased transport of Dinoprostone] (PMID 19843975)
- Diclofenac affects the reaction [[Ionomycin co-treated with Tetradecanoylphorbol Acetate] results in increased secretion of TNF protein] (PMID 29777833)
- Diclofenac promotes the reaction [Mustard Gas results in increased secretion of TNF protein] (PMID 31048000)
- Diclofenac inhibits the reaction [UGT1A1 protein results in increased glucuronidation of Hymecromone] (PMID 33290829)
- Diclofenac inhibits the reaction [[UGT1A1 protein results in increased glucuronidation of Hymecromone] which results in increased chemical synthesis of 4-methylumbelliferyl glucuronide] (PMID 33290829)
- UGT1A10 protein results in increased glucuronidation of Diclofenac (PMID 15117964, 22265884)
- UGT1A3 protein results in increased glucuronidation of Diclofenac (PMID 15117964, 15843492)
- UGT1A4 protein results in increased glucuronidation of Diclofenac (PMID 15843492)
- Diclofenac inhibits the reaction [UGT1A6 protein results in increased glucuronidation of 1-naphthol] (PMID 22265884)
- Diclofenac inhibits the reaction [UGT1A6 protein results in increased glucuronidation of Hymecromone] (PMID 33290829)
- Diclofenac inhibits the reaction [[UGT1A6 protein results in increased glucuronidation of Hymecromone] which results in increased chemical synthesis of 4-methylumbelliferyl glucuronide] (PMID 33290829)
- Diclofenac inhibits the reaction [UGT1A7 protein results in increased glucuronidation of Hymecromone] (PMID 33290829)
- Diclofenac inhibits the reaction [[UGT1A7 protein results in increased glucuronidation of Hymecromone] which results in increased chemical synthesis of 4-methylumbelliferyl glucuronide] (PMID 33290829)
- UGT1A7 protein results in increased glucuronidation of Diclofenac (PMID 15117964)
- UGT1A8 protein results in increased glucuronidation of Diclofenac (PMID 15117964)
- Diclofenac inhibits the reaction [UGT1A9 protein results in increased glucuronidation of Hymecromone] (PMID 33290829)
- Diclofenac inhibits the reaction [[UGT1A9 protein results in increased glucuronidation of Hymecromone] which results in increased chemical synthesis of 4-methylumbelliferyl glucuronide] (PMID 33290829)
- UGT1A9 protein results in increased glucuronidation of Diclofenac (PMID 15988124)
- UGT2B15 protein results in increased glucuronidation of Diclofenac (PMID 15843492)
- UGT2B17 protein results in increased glucuronidation of Diclofenac (PMID 15843492, 22265884)
- Diclofenac inhibits the reaction [UGT2B7 protein results in increased chemical synthesis of aldosterone 18-glucuronide] (PMID 19740398)
- Diclofenac inhibits the reaction [UGT2B7 protein results in increased glucuronidation of Aldosterone] (PMID 19740398)
- Diclofenac inhibits the reaction [UGT2B7 protein results in increased glucuronidation of denopamine] (PMID 15608137)
- UGT2B7 protein polymorphism affects the glucuronidation of Diclofenac (PMID 29203276)
- [UGT2B7 protein polymorphism affects the glucuronidation of Diclofenac] which affects the chemical synthesis of 1-O-(2-((2',6'-dichlorophenyl)amino)phenylacetyl)glucopyranuronic acid (PMID 29203276)
- UGT2B7 protein polymorphism affects the susceptibility to Diclofenac (PMID 29203276)
- UGT2B7 protein results in increased glucuronidation of Diclofenac (PMID 15608137, 15843492, 15988124)
- UGT2B7 protein results in increased metabolism of Diclofenac (PMID 24104198)

Effects on cell and tissue processes:
- Diclofenac results in increased apoptotic DNA fragmentation, in Cell Line, Tumor (PMID 15492235)
- CFLAR affects the reaction [[Diclofenac co-treated with Hyaluronic Acid] results in increased apoptotic process], in Skin, Cell Line, Tumor (PMID 20237495)
- [Diclofenac co-treated with Hyaluronic Acid] promotes the reaction [FAS protein affects apoptotic process], in Skin, Cell Line, Tumor (PMID 20237495)
- [Diclofenac co-treated with Hyaluronic Acid] promotes the reaction [TNF protein results in increased apoptotic process], in Skin, Cell Line, Tumor (PMID 20237495)
- [Diclofenac co-treated with Hyaluronic Acid] promotes the reaction [TNFSF10 protein results in increased apoptotic process], in Skin, Cell Line, Tumor (PMID 20237495)
- [[Diclofenac co-treated with Hyaluronic Acid] results in increased activity of CASP10 protein] which results in increased apoptotic process, in Skin, Cell Line, Tumor (PMID 20237495)
- [[Diclofenac co-treated with Hyaluronic Acid] results in increased activity of CASP8 protein] which results in increased apoptotic process, in Skin, Cell Line, Tumor (PMID 20237495)
- [Diclofenac co-treated with Hyaluronic Acid] results in increased apoptotic process, in Skin, Cell Line, Tumor (PMID 20237495)
- Diclofenac inhibits the reaction [methanandamide results in increased apoptotic process], in Neuroglia, Cell Line, Tumor (PMID 15361550)
- Diclofenac results in increased apoptotic process, in Hepatocytes, Cells, Cultured (PMID 14609740)
- Diclofenac results in increased apoptotic process, in Cell Line, Tumor (PMID 15492235)
- Diclofenac results in increased apoptotic process, in Mouth, Cell Line, Tumor (PMID 15555568)
- Diclofenac results in increased apoptotic process, in HT29 Cells (PMID 9192825)
- Diclofenac results in increased apoptotic process, in Hep G2 Cells (PMID 27313093)
- TNF protein promotes the reaction [Diclofenac results in increased apoptotic process], in Hep G2 Cells (PMID 27313093)
- Diclofenac affects ATP metabolic process, in Hepatocytes, Cell Line, Transformed, Spheroids, Cellular (PMID 34762139)
- [Diclofenac affects ATP metabolic process] which results in decreased abundance of Adenosine Triphosphate, in Hepatocytes, Cell Line, Transformed, Spheroids, Cellular (PMID 34762139)
- Diclofenac promotes the reaction [Cisplatin results in decreased cell aggregation], in Bronchi, Neuroendocrine Cells, Cell Line, Tumor, Spheroids, Cellular (PMID 33785417)
- Diclofenac promotes the reaction [Cisplatin results in decreased cell aggregation], in A549 Cells, Spheroids, Cellular (PMID 33785417)
- Diclofenac results in decreased cell aggregation, in A549 Cells, Spheroids, Cellular (PMID 33785417)
- Diclofenac results in decreased cell aggregation, in Bronchi, Neuroendocrine Cells, Cell Line, Tumor, Spheroids, Cellular (PMID 33785417)
- Diclofenac promotes the reaction [PDGFB protein results in increased cell chemotaxis], in Fibroblasts, Cells, Cultured (PMID 9232694)
- Arachidonic Acid promotes the reaction [Diclofenac results in increased cell death], in Cell Line, Tumor (PMID 15492235)
- BAX affects the reaction [Diclofenac results in increased cell death], in Hepatocytes, Cell Line, Transformed (PMID 18191430)
- Cyclosporine inhibits the reaction [Diclofenac results in increased cell death], in Hepatocytes, Cell Line, Transformed (PMID 18191430)
- Diclofenac analog results in increased cell death, in Monocytes (PMID 24104198)
- Diclofenac inhibits the reaction [Thapsigargin results in increased cell death], in Neurons, Cell Line, Tumor (PMID 16388830)
- Diclofenac inhibits the reaction [Tunicamycin results in increased cell death], in Neurons, Cell Line, Tumor (PMID 16388830)
- Diclofenac results in increased cell death, in Fibroblasts, Cells, Cultured (PMID 9232694)
- Diclofenac results in increased cell death, in Hepatocytes, Cell Line, Transformed (PMID 18191430)
- Masoprocol promotes the reaction [Arachidonic Acid promotes the reaction [Diclofenac results in increased cell death]], in Cell Line, Tumor (PMID 15492235)
- SB 203580 inhibits the reaction [Diclofenac analog results in increased cell death], in Monocytes (PMID 24104198)
- [Diclofenac results in increased susceptibility to Sorafenib] which affects cell growth, in Liver, Cell Line, Tumor (PMID 30659321)
- Diclofenac analog results in decreased cell population proliferation, in Human Umbilical Vein Endothelial Cells (PMID 17351657)
- Diclofenac results in decreased cell population proliferation, in Cell Line, Tumor (PMID 15492235)
- Diclofenac results in decreased cell population proliferation, in Mouth, Cell Line, Tumor (PMID 15555568)
- Diclofenac results in decreased cell population proliferation, in Hepatocytes, Cell Line (PMID 16793607, 27313093)
- Diclofenac results in decreased cell population proliferation, in Hep G2 Cells (PMID 16793607, 27313093)
- Diclofenac affects cellular calcium ion homeostasis, in Hep G2 Cells (PMID 26609140)
- [TNF protein co-treated with IFNG protein] promotes the reaction [Diclofenac affects cellular calcium ion homeostasis], in Hep G2 Cells (PMID 26609140)
- Diclofenac results in decreased cellular metabolic process, in HEK293 Cells (PMID 32220568)
- Diclofenac results in decreased cellular metabolic process, in Lymphocytes, Cell Line (PMID 32087850)
- Diclofenac results in decreased cellular metabolic process, in Hepatocytes, Cell Line, Transformed, Spheroids, Cellular (PMID 34762139)
- thymoquinone inhibits the reaction [Diclofenac results in decreased cellular metabolic process], in HEK293 Cells (PMID 32220568)
- Diclofenac results in increased cellular response to cisplatin, in A549 Cells (PMID 33785417)
- [Diclofenac results in increased negative regulation of mitotic cell cycle] which results in increased G2/M transition of mitotic cell cycle, in Lymphocytes, Cell Line (PMID 32087850)
- Diclofenac results in decreased glomerular filtration, in Kidney (PMID 18576898)
- Misoprostol inhibits the reaction [Diclofenac results in decreased glomerular filtration], in Kidney (PMID 18576898)
- Diclofenac affects glutathione metabolic process, in Hepatocytes, Cell Line, Tumor (PMID 26921665)
- [Diclofenac affects glutathione metabolic process] which results in decreased abundance of Glutathione, in Hepatocytes, Cell Line, Tumor (PMID 26921665)
- [Diclofenac results in increased susceptibility to Hydrogen Peroxide] which affects glutathione metabolic process, in HL-60 Cells (PMID 28754375)
- [[Diclofenac results in increased susceptibility to Hydrogen Peroxide] which affects glutathione metabolic process] which results in decreased abundance of Glutathione, in HL-60 Cells (PMID 28754375)
- [Hydrogen Peroxide results in increased susceptibility to Diclofenac] which affects glutathione metabolic process, in HL-60 Cells (PMID 28754375)
- [[Hydrogen Peroxide results in increased susceptibility to Diclofenac] which affects glutathione metabolic process] which results in decreased abundance of Glutathione, in HL-60 Cells (PMID 28754375)
- Acetylcysteine inhibits the reaction [[[Dimethyl Sulfoxide results in increased hepatocyte differentiation] which results in decreased susceptibility to Diclofenac] affects the reaction [Diclofenac results in increased activity of CASP8 protein]], in Hepatocytes, Cell Line (PMID 27313093)
- Acetylcysteine inhibits the reaction [[[Dimethyl Sulfoxide results in increased hepatocyte differentiation] which results in decreased susceptibility to Diclofenac] affects the reaction [[TNF protein co-treated with Diclofenac] results in increased activity of CASP8 protein]], in Hepatocytes, Cell Line (PMID 27313093)
- Acetylcysteine inhibits the reaction [TNF protein inhibits the reaction [[[Dimethyl Sulfoxide results in increased hepatocyte differentiation] which results in decreased susceptibility to Diclofenac] inhibits the reaction [Diclofenac results in increased activity of CASP8 protein]]], in Hepatocytes, Cell Line (PMID 27313093)
- benzyloxycarbonyl-leucyl-glutamyl-histidyl-aspartic acid fluoromethyl ketone inhibits the reaction [[[Dimethyl Sulfoxide results in increased hepatocyte differentiation] which results in decreased susceptibility to Diclofenac] affects the reaction [Diclofenac results in increased activity of CASP8 protein]], in Hepatocytes, Cell Line (PMID 27313093)
- benzyloxycarbonyl-leucyl-glutamyl-histidyl-aspartic acid fluoromethyl ketone inhibits the reaction [[[Dimethyl Sulfoxide results in increased hepatocyte differentiation] which results in decreased susceptibility to Diclofenac] affects the reaction [[TNF protein co-treated with Diclofenac] results in increased activity of CASP8 protein]], in Hepatocytes, Cell Line (PMID 27313093)
- benzyloxycarbonyl-leucyl-glutamyl-histidyl-aspartic acid fluoromethyl ketone inhibits the reaction [TNF protein inhibits the reaction [[[Dimethyl Sulfoxide results in increased hepatocyte differentiation] which results in decreased susceptibility to Diclofenac] inhibits the reaction [Diclofenac results in increased activity of CASP8 protein]]], in Hepatocytes, Cell Line (PMID 27313093)
- Diclofenac promotes the reaction [TNF protein inhibits the reaction [[[Dimethyl Sulfoxide results in increased hepatocyte differentiation] which results in decreased susceptibility to Diclofenac] which results in decreased activity of CASP3 protein]], in Hepatocytes, Cell Line (PMID 27313093)
- [Dimethyl Sulfoxide results in increased hepatocyte differentiation] which results in decreased susceptibility to Diclofenac, in Hepatocytes, Cell Line (PMID 27313093)
- [[Dimethyl Sulfoxide results in increased hepatocyte differentiation] which results in decreased susceptibility to Diclofenac] affects the reaction [Diclofenac results in increased activity of CASP8 protein], in Hepatocytes, Cell Line (PMID 27313093)
- [[Dimethyl Sulfoxide results in increased hepatocyte differentiation] which results in decreased susceptibility to Diclofenac] affects the reaction [[TNF protein co-treated with Diclofenac] results in increased activity of CASP8 protein], in Hepatocytes, Cell Line (PMID 27313093)
- [[Dimethyl Sulfoxide results in increased hepatocyte differentiation] which results in decreased susceptibility to Diclofenac] inhibits the reaction [Diclofenac results in increased activity of CASP8 protein], in Hepatocytes, Cell Line (PMID 27313093)
- [[Dimethyl Sulfoxide results in increased hepatocyte differentiation] which results in decreased susceptibility to Diclofenac] inhibits the reaction [Diclofenac results in increased expression of ATF4 mRNA], in Hepatocytes, Cell Line (PMID 27313093)
- [[Dimethyl Sulfoxide results in increased hepatocyte differentiation] which results in decreased susceptibility to Diclofenac] inhibits the reaction [Diclofenac results in increased expression of DDIT3 mRNA], in Hepatocytes, Cell Line (PMID 27313093)
